dothistromin biosynthetic gene cluster (FunBGCs FBGC00589)

Organism: Dothistroma septosporum NZE10
Core enzymes: none

Genes, in cluster order
- nor1 (DOTSEDRAFT_75691; EME39084.1): short-chain dehydrogenase/reductase Nor1
- adhA (DOTSEDRAFT_48495; EME39085.1): short-chain dehydrogenase/reductase AdhA
- DOTSEDRAFT_67012 (EME39086.1): hypothetical protein DOTSEDRAFT_67012
- verB (DOTSEDRAFT_75692; EME39087.1): cytochrome P450 monooxygenase VerB

References: PMID 23209441, doi:10.1371/journal.pgen.1003088